# glypican 6
KEGG ortholog K08112
Symbol: GPC6

Diseases
  Heparan sulfate proteoglycan gene defects (H00493)
  Omodysplasia (H02154)

Functional classification
  KEGG Orthology (KO) > Brite Hierarchies > Protein families: signaling and cellular processes > Proteoglycans
  KEGG Orthology (KO) > Brite Hierarchies > Protein families: signaling and cellular processes > Glycosylphosphatidylinositol (GPI)-anchored proteins
  Proteoglycans > Cell surface proteoglycans > Glypican family (GPI-anchored HSPG)
  Glycosylphosphatidylinositol (GPI)-anchored proteins > Others

Genes in model organisms
  Homo sapiens (human): GPC6
  Mus musculus (house mouse): Gpc6
  Rattus norvegicus (rat): Gpc6
  Danio rerio (zebrafish): gpc6a

References
  Yiu GK et al. NFAT promotes carcinoma invasive migration through glypican-6. Biochem J 440:157-66 (2011) doi:10.1042/BJ20110530
